Diagram of the general biosynthetic pathway of phenylpropanoid leading to the main subgroups, and including lignin and flavonoids
Transcriptome Dynamics during Black and White Sesame (Sesamum indicum L.) Seed Development and Identification of Candidate Genes Associated with Black Pigmentation. Linhai Wang, et al. Genes (Basel). 2020 Dec;11(12):1399. PMC7768470, F1

A diagram of the general biosynthetic pathway of phenylpropanoid leading to the main subgroups, and including lignin and flavonoids. Key enzymes catalyzing some reactions: PAL, phenylalanine amonialyase; C4H, cinnamate 4-hydroxylase; 4CL, 4 coumaroyl-coenzyme A ligase; CHS, chalcone synthase; CHI, chalcone isomerase; F3H, flavanone 3′-hydroxylase; DFR, dihydroflavonol 4-reductase; FLS, flavonol synthase; IFS, isoflavonoid synthase; AS, anthocianin synthase; UF3GT, UDP glucose: flavonoid 3-O-glucosyltransferase; TAL, Tyrosine ammonia-lyase; C3H, p-Coumarate 3-hydroxylase; CCR, Cinnamoyl-CoA reductase; HCT, Hydroxycinnamoyl-CoA shikimate/quinatehydroxycinnoyltransferase; and PPO, Polyphenol oxidase. Adapted from ref [,,].

Automatic matches of the figure's words to Homo sapiens gene names (unchecked): PAM, LRIT1, SHCBP1, TALDO1, LRSAM1, LYST, PPOX
